Pathway: L-proline biosynthesis
Organism: Dictyostelium discoideum (Social amoeba)

Class: Amino-acid biosynthesis

Sub-pathway: L-glutamate 5-semialdehyde from L-ornithine
Step 1 of 1: Probable ornithine aminotransferase, gene oatA, UniProt Q54JP5, EC 2.6.1.13
  a 2-oxocarboxylate + L-ornithine = L-glutamate 5-semialdehyde + an L-alpha-amino acid [RHEA:13877]
  Cofactors: pyridoxal 5'-phosphate
  Location: Cytoplasm

Sub-pathway: L-proline from L-glutamate 5-semialdehyde
Step 1 of 1: Pyrroline-5-carboxylate reductase 1, gene pycr1, UniProt Q54IL7, EC 1.5.1.2
  L-proline + NADP(+) = (S)-1-pyrroline-5-carboxylate + NADPH + 2 H(+) [RHEA:14109]
  L-proline + NAD(+) = (S)-1-pyrroline-5-carboxylate + NADH + 2 H(+) [RHEA:14105]
Step 1 of 1: Pyrroline-5-carboxylate reductase 2, gene pycr2, UniProt Q55E34, EC 1.5.1.2
  L-proline + NADP(+) = (S)-1-pyrroline-5-carboxylate + NADPH + 2 H(+) [RHEA:14109]
  L-proline + NAD(+) = (S)-1-pyrroline-5-carboxylate + NADH + 2 H(+) [RHEA:14105]
